Biotransformation rule bt0042: 1-Nitro-2-unsubstituted aromatic -> vic-Dihydroxyaromatic (EAWAG-BBD)

Aerobic Likelihood: Neutral
EAWAG-BBD Reaction(s):
- 2,4-Dinitrotoluene (Cc1ccc(cc1[N+]([O-])=O)[N+]([O-])=O) + NADH + O2 => 4-Methyl-5-nitrocatechol (Cc1cc(O)c(O)cc1[N+]([O-])=O) + NAD+ + NO2-; catalysed by 2,4-dinitrotoluene dioxygenase (EC 1.14.12.-); reference: Johnson GR, Jain RK, Spain JC. J Bacteriol (2002) 184(15): 4219-32.
- Nitrobenzene ([O-][N+](=O)c1ccccc1) + NADH + O2 => Catechol (Oc1ccccc1O) + NAD+ + NO2-; catalysed by nitrobenzene dioxygenase (EC 1.14.12.-); reference: Nishino SF, Spain JC. Appl Environ Microbiol (1995) 61(6): 2308-13.
Comments:
Also handles fused rings. All fused aromatic ring products with hydroxyl at 2,3 position are excluded.
Similarities:
bt0005: vic-unsubstituted Aromatic --> vic-Dihydroxyaromatic
bt0255: vic-Dihydrodihydroxyaromatic --> vic-Dihydroxyaromatic
Enzymes whose known reactions match this rule in silico (enviLink): 2,4-dinitrotoluene dioxygenase (EC 1.14.12.-); nitroarene dioxygenase (EC 1.14.12.23); 2,4-dinitrotoluene dioxygenase (EC 1.14.12.24).